Pathway figure: Directional control of neurite outgrowth: emerging technologies for Parkinson's disease using magnetic nanoparticles and magnetic field gradients
Paper: Directional control of neurite outgrowth: emerging technologies for Parkinson's disease using magnetic nanoparticles and magnetic field gradients. K. Dhillon, et al. J R Soc Interface. 2022 Nov;19(196):20220576. PMC9653228, F1

Caption: (a) Schematic of the experimental set-up. Poly-acrylic acid/rhodamine functionalized MNP with an Fe2O3 core was synthesized and incubated with PC12 cells to allow internalization. (b) The MNP-tagged cells were cultured in differentiation media while being exposed to static magnetic fields in order to direct neurite extension along the magnetic field gradients. (c) MNP-tagged neurons were also injected into rat brain slices modelling the nigral-striatal pathway. Magnetic fields were then used to direct neurite extension from the cells at the injection site towards the striatum.
